KLK7 (Homo sapiens): relations recorded in Comparative Toxicogenomics Database
Gene-to-gene relations here were derived automatically, often by joining two papers through a shared chemical. They need not mean that one gene acts on the other.

KLK7 has its expression controlled by TGFB1 [PMID 30165855].
KLK7 is affected by 17beta-estradiol [PMID 30165855]; 17beta-hydroxy-5alpha-androstan-3-one [PMID 17254854]; Arsenic [PMID 32525701]; CGP 52608 [PMID 28238834]; all-trans-retinoic acid [PMID 16249480]; benzo[a]pyrene [PMID 27901495]; bis(2-ethylhexyl) phthalate [PMID 31163220]; cadmium atom [PMID 21120746]; calcitriol [PMID 26485663]; carbamazepine [PMID 25979313]; exemestane [PMID 17254854]; formaldehyde [PMID 27905399]; pentanal [PMID 26079696]; sodium arsenite [PMID 12634122]; triclosan [PMID 30510588].
KLK7 is in a complex with RORA.